Possible Homo sapiens genes, matched automatically to the figure's text: ATM, MTOR, CRIPTO

Caption: Increased levels of reactive oxygen species (ROS) activate the p38 MAPK–p16 pathway, which results in defective self-renewal activity and increased stem cell senescence. Therefore, the cellular reduction–oxidation (redox) status is crucial to stem cell function and low oxidation levels are required to maintain the quiescent state of long-term haematopoietic stem cells (LT-HSCs) and to prevent their exhaustion. The ‘ROS rheostat’ has been proposed to function by inhibiting excess ROS, maintaining important stem cell characteristics (that is, quiescence and self-renewal potential) and preventing stem cell ageing. This rheostat would include an immense cellular antioxidant defence system (for example, forkhead box O (FOXO), ataxia telangiectasia mutated (ATM)–BH3-interacting domain death agonist (BID) pathway) and a relatively inactive PI3K–AKT–mTOR pathway, all operating under hypoxic niche conditions. GRP78, 78 kDa glucose-regulated protein; HIF1α, hypoxia-inducible factor 1α; KEAP, Kelch-like ECH-associated protein 1; LKB1, liver kinase B1; NRF2, nuclear factor erythroid 2-related factor 2.
Paper: Metabolic requirements for the maintenance of self-renewing stem cells. Keisuke Ito, et al. Nat Rev Mol Cell Biol. ;15(4):243-256. PMC4095859, Figure 4
Pathway figure: Metabolic requirements for the maintenance of self-renewing stem cells
